OptFlux repository model iCce806: Biotin Metabolism
Organism: an organism that the file does not name
5 reactions and 9 genes.

1. adenosylmethionine 8 amino 7 oxononanoate transaminase (r_AMAOT), EC 2.6.1.62
   8 Amino 7 oxononanoate + S Adenosyl L methionine <=> S Adenosyl 4 methylthio 2 oxobutanoate + 7 8 Diaminononanoate  (cytosol)

2. dethiobiotin_synthase (r_DBTS), EC 6.3.3.3
   ATP + CO2 + 7 8 Diaminononanoate => ADP + Dethiobiotin + 3 H+ + Phosphate  (cytosol)
   Genes: cce_3516

3. biotin synthase ala L producing (r_BTS2)
   L Cysteine + Dethiobiotin <=> L Alanine + Biotin + 2 H+  (cytosol)
   Genes: (cce_4350 and cce_0279) or (cce_0557 and cce_4350) or (cce_1004 and cce_4350) or (cce_4350 and cce_0202) or (cce_4350 and cce_5234)

4. 8 amino 7 oxononanoate synthase (r_AOXS), EC 2.3.1.47
   L Alanine + H+ + Pimeloyl CoA <=> 8 Amino 7 oxononanoate + CO2 + CoA  (cytosol)
   Genes: cce_4151

5. biotin acetyl CoA carboxylase ligase (r_BACCL), EC 6.3.4.15
   ATP + Biotin + H+ => Biotinyl 5 AMP + Diphosphate  (cytosol)
   Genes: cce_1774